MNXR170030: reaction in the MetaNetX namespace

Reaction: reduced [NADPH--hemoprotein reductase] + (5Z,8Z,11Z,14Z)-eicosatetraenoate + O2 = oxidized [NADPH--hemoprotein reductase] + 16(R)-hydroxy-(5Z,8Z,11Z,14Z)-eicosatetraenoate + H2O
Not balanced or not checked.
Compounds:
- reduced [NADPH--hemoprotein reductase] (MNXM1090405; rheaG:11964)
- (5Z,8Z,11Z,14Z)-eicosatetraenoate (MNXM1107770; chebi:32395), C20H31O2, charge -1, SMILES CCCCC/C=C\C/C=C\C/C=C\C/C=C\CCCC(=O)[O-]
- O2 (MNXM735438; chebi:15379), O2, charge 0, SMILES O=O
- oxidized [NADPH--hemoprotein reductase] (MNXM1090406; rheaG:11965)
- 16(R)-hydroxy-(5Z,8Z,11Z,14Z)-eicosatetraenoate (MNXM164062; chebi:137166), C20H31O3, charge -1, SMILES CCCC[C@@H](O)/C=C\C/C=C\C/C=C\C/C=C\CCCC(=O)[O-]
- H2O (WATER; mnx:WATER), H2O, charge 0, SMILES [H]O[H]

The same reaction in each source database:
- Rhea 53308: (5Z,8Z,11Z,14Z)-eicosatetraenoate + reduced [NADPH--hemoprotein reductase] + O2 = 16(R)-hydroxy-(5Z,8Z,11Z,14Z)-eicosatetraenoate + oxidized [NADPH--hemoprotein reductase] + H2O + H(+)
